Organism: Escherichia coli K-12
EC: 2.4.2.1
Copies in the complex: 6

## Function
Involved in purine-nucleoside phosphorylase activity. The nucleoside phosphorylases catalyze the phosphorolytic breakdown of the N-glycosidic bond in the nucleoside molecule, with the formation of the corresponding free bases and pentose-1-phosphate. This protein can degrade all purine nucleosides except adenosine and deoxyadenosine.

## Reactions catalysed
Xanthosine + Phosphate => Xanthine + Ribose 1-phosphate

Enzyme or complex: xanthosine phosphorylase (Xanthosine phosphorylase, xapA, UniProt P45563)